MNXR186441: reaction in the MetaNetX namespace

Reaction: CPD-18866 (MNXM1101052) = 3-vinyl-bacteriochlorophyllide-d (MNXM1101087) + H2O (WATER)
Mass and charge balanced.

The same reaction in each source database:
- ModelSEED rxn45691: CPD-18866 = H2O + 3-vinyl-bacteriochlorophyllide-d
